Organism: Homo sapiens
Type: enzyme
EC: 3.4.19.13, 2.3.2.2
Location: Membrane; Single-pass type II membrane protein
General function: Involved in gamma-glutamyltransferase activity
Specific function: Cleaves glutathione conjugates (By similarity).
Domains: G_glu_transpept (PF01019)

Reactions:
A (5-L-glutamyl)-peptide + an amino acid = a peptide + a 5-L-glutamyl amino acid (experimental data)
reaction R00494 (experimental data)
Glutathione + L-Amino acid = Cysteinylglycine + (5-L-Glutamyl)-L-amino acid (experimental data; R01262)
(5-L-Glutamyl)-peptide + Taurine = Peptide + 5-L-Glutamyl-taurine (experimental data; R01687)
Leukotriene C4 + Amino acid = Leukotriene D4 + 5-L-Glutamyl amino acid (experimental data; R03867)
R-S-Glutathione + Water = R-S-Cysteinylglycine + Glutamic acid (experimental data; R03916)
reaction R03970 (experimental data)
reaction R03971 (experimental data)
(5-L-Glutamyl)-peptide + Se-Methylselenocysteine = Peptide + Gamma-Glutamyl-Se-methylselenocysteine (experimental data; R04935)

Associated metabolites:
Leukotriene D4; Leukotriene C4; Cysteinylglycine; Glutathione; L-Glutamic acid; Taurine; Famotidine; Carbon dioxide; Water; Se-Methylselenocysteine; 5-L-Glutamyl-taurine; Gamma-Glutamyl-Se-methylselenocysteine; Leukotriene F4 (PMID 3001504); L-3-Cyanoalanine; gamma-Glutamyl-beta-cyanoalanine; Beta-Aminopropionitrile; gamma-Glutamyl-beta-aminopropiononitrile

Pathways:
5-oxoprolinase deficiency (SMP00500); 5-Oxoprolinuria (SMP00143); Arachidonic acid metabolism (map00590); Cyanoamino acid metabolism (map00460); Gamma-glutamyl-transpeptidase deficiency (SMP00501); Gamma-Glutamyltransferase Deficiency (SMP00183); Glutathione metabolism (map00480); Glutathione metabolism (map00480); Glutathione Synthetase Deficiency (SMP00337); Taurine and hypotaurine metabolism (map00430); Taurine and Hypotaurine Metabolism (SMP00021)

Gene Ontology:
Biological process: leukotriene biosynthetic process; glutathione biosynthetic process; glutathione metabolic process
Cellular component: integral to membrane; anchored to external side of plasma membrane
Function: gamma-glutamyltransferase activity; transferase activity, transferring amino-acyl groups; catalytic activity; transferase activity; transferase activity, transferring acyl groups
Molecular function: gamma-glutamyltransferase activity; hydrolase activity

References:
PMID 14702039, PMID 15489334, PMID 18357469

Protein: Gamma-glutamyltransferase 6 (gene GGT6, UniProt Q6P531, HMDBP07358, locus 17p13.2); also called GGT 6, Gamma-glutamyltransferase 6 heavy chain, Gamma-glutamyltransferase 6 light chain, Gamma-glutamyltranspeptidase 6, Glutathione hydrolase 6